SynGO synapse annotation of TLN2
Organism: Homo sapiens
Type: Gene Ontology causal activity model
Rationale: Figure 2: Talin-2 interacts with PIPK (phosphatidylinositol-(4)-phosphate 5-kinase type Iγ). Figure 3: Microinjection of PIPK pep disrupts the actin cytoskeleton at synapses. Figure 5: over-expression of human talin 2 head (aa 1-438, GST fusion protein) at lamprey synapses causes ultrastructural changes. (analogous data in Figure 4 for PIPK) Authors conclude: "the interaction of PIP kinase with talin in presynaptic compartments provides a mechanism to coordinate PI(4,5)P2 synthesis, actin dynamics, and endocytosis, and further supports a functional link between actin and clathrin-mediated endocytosis.". Experimental description: evidence is shown for both Human and Lamprey Talin-2, we annotated the former; "Human PIPKIγ tail (aa 635-662) and human talin 2 head (aa 1-438) were expressed as GST fusion proteins and purified using a standard protocol"

Annotated activities:
1. activity of TLN2 [PMID 15479735]
   part of: presynaptic actin cytoskeleton organization [PMID 15479735]

Gene products: TLN2